Candidate Homo sapiens genes, from OCR of the figure and alias matching: EIF2AK4, BMPR2, UBR5, ATMIN, BRCA1, ATM, RAD51, PAH

Caption: Dysregulated DNA damage response genes involved in pro-proliferative and apoptosis resistance characteristics of PAH-PAECs. Increased inflammation, ROS, oxidative stress, and susceptibility to genotoxic compounds are associated with increased DNA damage in PAH-PAECs. Reduced expression of PPARγ and BMPR2 in PAH-PAECs downregulates the downstream HR DNA repair genes, ATM and RAD51, respectively. The BMPR2-BRCA1-RAD51 pathway is also dysregulated in presence of MMC, a genotoxin. MMC is also proposed to trigger pulmonary vascular dysfunction associated with DNA damage signaling via reduced GCN2 expression, leading to PVOD. A similar mechanism may contribute to familial PVOD/PCH, where GCN2 is inactivated by biallelic EIF2AK4 mutations. Similarly, reduced expression of TOPBP1, a DNA repair gene, in PAH-PAECs is reported to associate with PAH pathogenesis. These factors cause increased DNA damage, leading to endothelial cell dysfunction/injury in PAH and PVOD/PCH. The question mark symbol represents that the exact mechanism of this pathway in inducing the disease is still uncertain. DNA, Deoxyribonucleic acid; ROS, Reactive oxygen species; EIF2AK4, Eukaryotic translation initiation factor 2α kinase 4; GCN2, eIF-2α kinase GCN2; MMC, Mitomycin-C; BMPR2, bone morphogenetic protein receptor type 2; miR96, microRNA-96; HR, Homologous recombination; BRCA1, Breast and ovarian cancer susceptibility protein 1; RAD51, RAD51 recombinase; HU, Hydroxyurea; TopBP1, DNA Topoisomerase II Binding Protein 1; PPARγ, Peroxisome proliferator-activated receptor γ; MRE11, Double-strand break repair protein MRE11; RAD50, RAD50 double-strand break repair protein; NBS1, Nibrin; UBR5, Ubiquitin protein ligase e3 component n-recognin 5; ATMIN, ATM interacting protein; ATM, Ataxia telangiectasia mutated; PAH, Pulmonary arterial hypertension; PVOD, Pulmonary veno-occlusive disease; PCH, Pulmonary capillary hemangiomatosis. The numbers represented in square brackets cite the reference for that study. Created with BioRender.com.
Paper: DNA Damage and Repair in Pulmonary Arterial Hypertension. Samantha Sharma, et al. Genes (Basel). 2020 Oct;11(10):1224. PMC7603366, F2
Pathway figure: Dysregulated DNA damage response genes involved in pro-proliferative and apoptosis resistance characteristics of PAH-PAECs
